MNXR122452: reaction in the MetaNetX namespace

Reaction: D-glucose (MNXM1364061) + 2,3-O-digalloyl-1,4,6-tri-O-beta-D-galloylglucose (MNXM14128) = 1-O-galloyl-beta-D-glucose (MNXM726679) + 2-O-digalloyl-1,3,4,6-tetra-O-beta-D-galloylglucose (MNXM8072)
Mass and charge balanced.
EC numbers: 2.3.1

The same reaction in each source database:
- MetaCyc RXN-8724: 2-O-digalloyl-1,3,4,6-tetra-O-beta-D-galloylglucose + 1-O-galloyl-beta-D-glucose => 2,3-O-digalloyl-1,4,6-tri-O-beta-D-galloylglucose + D-glucopyranose
- ModelSEED rxn47353: beta-Glucogallin + 2-O-digalloyl-1,3,4,6-tetra-O-beta-D-galloylglucose = D-Glucose + 2,3-O-digalloyl-1,4,6-tri-O-beta-D-galloylglucose
